Organism: Homo sapiens

Regulation collected from pathway and interaction resources:
1. Signalling regulators without a cited paper, each activates [this gene product]: AKT1 [Wang]
2. AR (Androgen receptor) regulates transcription of [this gene product] [HTRIdb; PMID 20610535]
3. ZNF263 (Zinc finger protein 263) regulates transcription of [this gene product] [PAZAR, ReMap, DoRothEA confidence B; PMID 19887448]
4. Binding partners, no direction known: PTBP1 [HINT, HPRD, SPIKE; PMID 34133714, 16713569]; PTBP2 [HPRD, SPIKE; PMID 16713569]

Intercellular roles and location: intracellular

Target: PCBP3
Identifier: P57721
Protein name: Poly(rC)-binding protein 3